Organism: Saccharomyces cerevisiae S288C

Components:
- CDC24 (Cell division control protein 24, UniProt P11433), 1 copy
- BEM1 (Bud emergence protein 1, UniProt P29366), 1 copy
- CLA4 (Serine/threonine-protein kinase CLA4, UniProt P48562)

EC: 2.7.11.1
PDB structures: 2KFK
Evidence: physical interaction evidence used in manual assertion (ECO:0000353); intact:EBI-20190860
References: PMID 22500799, PMID 28682236

Complex: CLA4-BEM1-CDC24 polarity complex
Complex Portal accession: CPX-3462

Required for the establishment of cell polarity during the cell division cycle, and essential for bud emergence. Binds directly to activated CDC42 GTPase and is required for orchestrating a cellular gradient of CDC42. The complex assembles in late G1 and BEM1 directly augments the guanine exchange factor (GEF) activity of CDC24, promoting the exchange of CDC42-bound GDP with GTP. BEM1 also increases CDC24 phosphorylation by CLA4. Phosphorylation inhibits scaffold-dependent stimulation of CDC24 GEF activity, thus BEM1 stimulates GEF activity in a reversible fashion, controlling the flux of cellular signalling through CDC42. The core circuit appears to be a positive feedback loop with GTP-CDC42 at the membrane recruiting the complex from the cytoplasm to promote activation of neighbouring CDC42. A corresponding negative feedback loop appears to ensure only one bud forms.

Gene Ontology: PAR polarity complex (GO:0120157); cellular bud site selection (GO:0000282); guanyl-nucleotide exchange factor activity (GO:0005085); regulation of Rho protein signal transduction (GO:0035023); incipient cellular bud site (GO:0000131); protein serine/threonine kinase activity (GO:0004674)